selenocysteine lyase
Rhea reaction RHEA:11632

Enzyme classification: EC 4.4.1.16, selenocysteine lyase
Equation: L-selenocysteine + AH2 = hydrogenselenide + L-alanine + A + H(+)
Left side:
- L-selenocysteine [L-selenocysteine zwitterion]: CHEBI:57843; formula C3H7NO2Se, charge 0; SMILES [NH3+][C@@H](C[SeH])C(=O)[O-]
- AH2 [hydrogen donor]: CHEBI:17499; formula H2R, charge 0; SMILES [H]*[H]
Right side:
- hydrogenselenide [selanide]: CHEBI:29317; formula HSe, charge -1; SMILES [SeH-]
- L-alanine [L-alanine zwitterion]: CHEBI:57972; formula C3H7NO2, charge 0; SMILES C[C@H]([NH3+])C(=O)[O-]
- A [hydrogen acceptor]: CHEBI:13193; formula R, charge 0; SMILES *
- H(+) [hydron]: CHEBI:15378; formula H, charge 1; SMILES [H+]
Reaction SMILES (left to right): [NH3+][C@@H](C[SeH])C(=O)[O-].[H]*[H]>>[H][Se-].C[C@H]([NH3+])C(=O)[O-].*.[H+]
Status: approved, chemically balanced.
Gene Ontology function: GO:0009000 selenocysteine lyase activity
Cross-references: Reactome R-HSA-2408524.4; KEGG R03599; EcoCyc SELENOCYSTEINE-LYASE-RXN; MetaCyc SELENOCYSTEINE-LYASE-RXN

Enzymes curated in Swiss-Prot (67 proteins, 66 organisms):
- Arabidopsis thaliana (Mouse-ear cress): NFS2, Cysteine desulfurase 1, chloroplastic (Q93WX6; experimental; PMID:12427997, PMID:16455656)
- Escherichia coli (strain K12): sufS, Cysteine desulfurase (P77444; experimental; PMID:10329673); csdA, Cysteine desulfurase CsdA (Q46925; experimental; PMID:15901727, PMID:9278392)
- Haloferax volcanii (strain ATCC 29605 / DSM 3757 / JCM 8879 / NBRC 14742 / NCIMB 2012 / VKM B-1768 / DS2) (Halobacterium volcanii): sufS, Cysteine desulfurase (D4GYV5; experimental; PMID:20226884)
- Mus musculus (Mouse): Scly, Selenocysteine lyase (Q9JLI6; experimental; PMID:10692412)
- Rattus norvegicus (Rat): Scly, Selenocysteine lyase (Q68FT9; physiological direction left-to-right; experimental; PMID:20164179)
- Bos taurus (Bovine): SCLY, Selenocysteine lyase (A2VDS1; physiological direction left-to-right; by similarity)
- Citrobacter koseri (strain ATCC BAA-895 / CDC 4225-83 / SGSC4696): sufS, Cysteine desulfurase (A8AH80; by sequence model)
- Cronobacter sakazakii (strain ATCC BAA-894) (Enterobacter sakazakii): sufS, Cysteine desulfurase (A7MF59; by sequence model)
- Dickeya dadantii (strain 3937) (Erwinia chrysanthemi (strain 3937)): sufS, Cysteine desulfurase (Q9EXP2)
- Enterobacter sp. (strain 638): sufS, Cysteine desulfurase (A4W9R3; by sequence model)
- Escherichia coli (strain 55989 / EAEC): sufS, Cysteine desulfurase (B7L5N2; by sequence model)
- Escherichia coli (strain ATCC 8739 / DSM 1576 / NBRC 3972 / NCIMB 8545 / WDCM 00012 / Crooks): sufS, Cysteine desulfurase (B1IQ76; by sequence model)
- Escherichia coli (strain K12 / DH10B): sufS, Cysteine desulfurase (B1XFY8; by sequence model)
- Escherichia coli (strain K12 / MC4100 / BW2952): sufS, Cysteine desulfurase (C4ZYE2; by sequence model)
- Escherichia coli (strain SE11): sufS, Cysteine desulfurase (B6IBB9; by sequence model)
- Escherichia coli (strain SMS-3-5 / SECEC): sufS, Cysteine desulfurase (B1LE56; by sequence model)
- Escherichia coli (strain UTI89 / UPEC): sufS, Cysteine desulfurase (Q1RBB6; by sequence model)
- Escherichia coli O127:H6 (strain E2348/69 / EPEC): sufS, Cysteine desulfurase (B7US19; by sequence model)
- Escherichia coli O139:H28 (strain E24377A / ETEC): sufS, Cysteine desulfurase (A7ZME5; by sequence model)
- Escherichia coli O157:H7: sufS, Cysteine desulfurase (Q7ADI4; by sequence model)
- Escherichia coli O157:H7 (strain EC4115 / EHEC): sufS, Cysteine desulfurase (B5Z4B3; by sequence model)
- Escherichia coli O17:K52:H18 (strain UMN026 / ExPEC): sufS, Cysteine desulfurase (B7N516; by sequence model)
- Escherichia coli O1:K1 / APEC: sufS, Cysteine desulfurase (A1ABL8; by sequence model)
- Escherichia coli O45:K1 (strain S88 / ExPEC): sufS, Cysteine desulfurase (B7MA32; by sequence model)
- Escherichia coli O6:H1 (strain CFT073 / ATCC 700928 / UPEC): sufS, Cysteine desulfurase (Q8FH54; by sequence model)
- Escherichia coli O6:K15:H31 (strain 536 / UPEC): sufS, Cysteine desulfurase (Q0THE9; by sequence model)
- Escherichia coli O7:K1 (strain IAI39 / ExPEC): sufS, Cysteine desulfurase (B7NTV6; by sequence model)
- Escherichia coli O8 (strain IAI1): sufS, Cysteine desulfurase (B7M0N5; by sequence model)
- Escherichia coli O81 (strain ED1a): sufS, Cysteine desulfurase (B7MV59; by sequence model)
- Escherichia coli O9:H4 (strain HS): sufS, Cysteine desulfurase (A8A0M6; by sequence model)
- Escherichia fergusonii (strain ATCC 35469 / DSM 13698 / CCUG 18766 / IAM 14443 / JCM 21226 / LMG 7866 / NBRC 102419 / NCTC 12128 / CDC 0568-73): sufS, Cysteine desulfurase (B7LQ96; by sequence model)
- Homo sapiens (Human): SCLY, Selenocysteine lyase (Q96I15; physiological direction left-to-right; by similarity)
- Klebsiella pneumoniae subsp. pneumoniae (strain ATCC 700721 / MGH 78578): sufS, Cysteine desulfurase (A6TAE4; by sequence model)
- Klebsiella variicola (strain 342) (Klebsiella pneumoniae): sufS, Cysteine desulfurase (B5XQH2; by sequence model)
- Pectobacterium atrosepticum (strain SCRI 1043 / ATCC BAA-672) (Erwinia carotovora subsp. atroseptica): sufS, Cysteine desulfurase (Q6D625; by sequence model)
- Pectobacterium carotovorum subsp. carotovorum (strain PC1): sufS, Cysteine desulfurase (C6DKM6; by sequence model)
- Photorhabdus laumondii subsp. laumondii (strain DSM 15139 / CIP 105565 / TT01) (Photorhabdus luminescens subsp. laumondii): sufS, Cysteine desulfurase (Q7N3U5; by sequence model)
- Salmonella agona (strain SL483): sufS, Cysteine desulfurase (B5F7C4; by sequence model)
- Salmonella arizonae (strain ATCC BAA-731 / CDC346-86 / RSK2980): sufS, Cysteine desulfurase (A9MEP3; by sequence model)
- Salmonella choleraesuis (strain SC-B67): sufS, Cysteine desulfurase (Q57PR2; by sequence model)
- Salmonella dublin (strain CT_02021853): sufS, Cysteine desulfurase (B5FIM3; by sequence model)
- Salmonella enteritidis PT4 (strain P125109): sufS, Cysteine desulfurase (B5QVS9; by sequence model)
- Salmonella gallinarum (strain 287/91 / NCTC 13346): sufS, Cysteine desulfurase (B5RAT4; by sequence model)
- Salmonella heidelberg (strain SL476): sufS, Cysteine desulfurase (B4TGK9; by sequence model)
- Salmonella newport (strain SL254): sufS, Cysteine desulfurase (B4T4R6; by sequence model)
- Salmonella paratyphi B (strain ATCC BAA-1250 / SPB7): sufS, Cysteine desulfurase (A9N142; by sequence model)
- Salmonella schwarzengrund (strain CVM19633): sufS, Cysteine desulfurase (B4TUT5; by sequence model)
- Salmonella typhi: sufS, Cysteine desulfurase (Q8XF77; by sequence model)
- Salmonella typhimurium (strain LT2 / SGSC1412 / ATCC 700720): sufS, Cysteine desulfurase (Q7CQN5; by sequence model)
- Serratia proteamaculans (strain 568): sufS, Cysteine desulfurase (A8GDU4; by sequence model)
- Shigella boydii serotype 18 (strain CDC 3083-94 / BS512): sufS, Cysteine desulfurase (B2U2I4; by sequence model)
- Shigella boydii serotype 4 (strain Sb227): sufS, Cysteine desulfurase (Q321D9; by sequence model)
- Shigella flexneri: sufS, Cysteine desulfurase (Q7UAH4)
- Shigella sonnei (strain Ss046): sufS, Cysteine desulfurase (Q3Z233; by sequence model)
- Wigglesworthia glossinidia brevipalpis: sufS, Cysteine desulfurase (Q8D2J7; by sequence model)
- Xenopus laevis (African clawed frog): scly, Selenocysteine lyase (Q66IQ6; physiological direction left-to-right; by similarity)
- Xenopus tropicalis (Western clawed frog) (Silurana tropicalis): scly, Selenocysteine lyase (Q5U4Q9; physiological direction left-to-right; by similarity)
- Yersinia pestis: sufS, Cysteine desulfurase (Q8D0M6; by sequence model)
- Yersinia pestis (strain Pestoides F): sufS, Cysteine desulfurase (A4TIP2; by sequence model)
- Yersinia pestis bv. Antiqua (strain Angola): sufS, Cysteine desulfurase (A9QZC9; by sequence model)
- Yersinia pestis bv. Antiqua (strain Antiqua): sufS, Cysteine desulfurase (Q1C761; by sequence model)
- Yersinia pestis bv. Antiqua (strain Nepal516): sufS, Cysteine desulfurase (Q1CIJ6; by sequence model)
- Yersinia pseudotuberculosis serotype I (strain IP32953): sufS, Cysteine desulfurase (Q66A22; by sequence model)
- Yersinia pseudotuberculosis serotype IB (strain PB1/+): sufS, Cysteine desulfurase (B2K5J4; by sequence model)
- Yersinia pseudotuberculosis serotype O:1b (strain IP 31758): sufS, Cysteine desulfurase (A7FHJ2; by sequence model)
- Yersinia pseudotuberculosis serotype O:3 (strain YPIII): sufS, Cysteine desulfurase (B1JJ48; by sequence model)

Literature: PMID:6461656, PMID:9278392, PMID:20164179
